dcyD-tcyLN
Escherichia coli K-12 MG1655, RegulonDB 14.5

Location: 1997062-1999480, reverse strand
Promoter sequences: the transcription start is the capital letter

Genes in order:
1. dcyD (b1919): D-cysteine desulfhydrase
2. tcyL (b1918): cystine ABC transporter membrane subunit
3. tcyN (b1917): cystine ABC transporter ATP binding subunit

Transcription units:
- dcyD, tcyL, tcyN, from promoter dcyDp, start -28 from dcyD, sequence aaagggcgctttcactagcgccttttttatttacgcgttttcagcgtgcataataagaaaAtcacaacaacacacatcgga. Weak evidence, PMID 26350134.
